Relations of Homo sapiens CDK14 in HumanCyc, through Pathway Commons
These relations were computed from reaction records, so a cited paper may support only one of the underlying steps.

CDK14 catalyses a step that follows the step catalysed by OGA [PMID 11788610].